An enzyme class
Reactions measured:
- NAD+ + 5alpha-Androstane-3alpha-ol-17-one <-> NADH + H+ + 5alpha-Androstane-3,17-dione
- NADP+ + 5alpha-Androstane-3alpha-ol-17-one <-> H+ + NADPH + 5alpha-Androstane-3,17-dione
- H+ + NADPH + 20alpha-Hydroxy-5beta-pregnan-3-one <-> NADP+ + Pregnanediol
- H+ + NADPH + 3-Oxo-5beta-cholanate <-> NADP+ + 3alpha-Hydroxy-5beta-cholanate
- H+ + NADPH + Androst-4-ene-3,17-dione <-> NADP+ + Epitestosterone
- NADP+ + 5beta-Pregnan-3alpha,21-diol-20-one <-> H+ + NADPH + 5beta-Pregnan-21-ol-3,20-dione
- NADP+ + 3alpha-Hydroxy-5beta-pregnane-20-one <-> H+ + NADPH + 5beta-Pregnane-3,20-dione
- NADP+ + 3alpha-Hydroxy-5beta-androstan-17-one <-> H+ + NADPH + 5beta-Androstane-3,17-dione
- NADP+ + 5alpha-Pregnan-3alpha,20alpha-diol <-> H+ + NADPH + 20alpha-Hydroxy-5alpha-pregnan-3-one
- NADP+ + 5alpha-Pregnan-3alpha,21-diol-20-one <-> H+ + NADPH + 5alpha-Pregnane-21-ol-3,20-dione
- NADP+ + 17alpha-Hydroxy-5alpha-androstan-3-one <-> H+ + NADPH + 5alpha-Androstane-3,17-dione
- NADP+ + 17alpha-Hydroxy-5beta-androstan-3-one <-> H+ + NADPH + 5beta-Androstane-3,17-dione
- NADP+ + 17alpha-Hydroxyestr-4-en-3-one <-> H+ + NADPH + Estr-4-en-3,17-dione
- NADP+ + Estradiol-17alpha <-> H+ + NADPH + Estrone
- NADP+ + Benzene dihydrodiol <-> H+ + NADPH + Catechol
- NADP+ + (R)-Indan-1-ol <-> H+ + NADPH + Indanone
- NADP+ + Androst-5-ene-3beta,17alpha-diol <-> H+ + NADPH + Androst-5-ene-3beta-ol-17-one
- NADP+ + 3alpha-Hydroxy-5alpha-pregnan-20-one <-> H+ + NADPH + 5alpha-Pregnane-3,20-dione
- NADP+ + 5beta-Pregnan-3alpha,21-diol-20-one <-> H+ + NADPH + 5beta-Pregnane-21-ol-3,20-dione
- H+ + NADPH + 5beta-Androstane-17beta-ol-3-one <-> NADP+ + 5beta-Androstane-3alpha,17beta-diol
- H+ + NADPH + 5alpha-Androstane-17beta-ol-3-one <-> NADP+ + 5alpha-Androstane-3alpha,17beta-diol
- NADP+ + Tetrahydrocorticosterone <-> H+ + NADPH + 11beta,21-Dihydroxy-5beta-pregnane-3,20-dione
- H+ + NADPH + Testosterone <-> NADP+ + Androst-4-ene-3alpha,17beta-diol
- H+ + NADPH + 17alpha,21-Dihydroxy-5beta-pregnane-3,11,20-trione <-> NADP+ + Tetrahydrocortisone
- H+ + NADPH + 11-Deoxycorticosterone <-> NADP+ + 3alpha,21-Dihydroxypregn-4-ene-20-one
- H+ + NADPH + 16-Ketoestrone <-> NADP+ + 3,17alpha-Dihydroxy-1,3,5(10)-estratriene-16-one
- H+ + NADPH + 3beta-Hydroxyandrost-5-en-17-one <-> NADP+ + Androst-5-ene-3beta,17alpha-diol
- H+ + NADPH + 3beta-Hydroxyandrost-5-en-17-one 3-sulfate <-> NADP+ + 3beta,17alpha-Dihydroxyandrost-5-ene sulfate
- H+ + NADPH + 3alpha-Hydroxy-5beta-androstan-17-one <-> NADP+ + 5beta-Androstane-3alpha,17alpha-diol
- H+ + NADPH + 4-Androsten-3alpha-ol-17-one <-> NADP+ + 4-Androsten-3alpha,17alpha-diol
- 2 H+ + 2 NADPH + (1R)-(-)-Camphorquinone <-> 2 NADP+ + 1,7,7-trimethylbicyclo[2.2.1]heptane-2,3-diol
- 2 H+ + 2 NADPH + (1S)-(+)-Camphorquinone <-> 2 NADP+ + 1,7,7-trimethylbicyclo[2.2.1]heptane-2,3-diol
- 2 H+ + 2 NADPH + Acenaphthenequinone <-> 2 NADP+ + Acenaphthene-1,2-diol
- 2 H+ + 2 NADPH + 1-Phenylisatin <-> 2 NADP+ + 1-Phenylindole-2,3-diol
- H+ + NADPH + 9,10-Phenanthroquinone <-> NADP+ + Phenanthrene-9,10-diol
- H+ + NADPH + 4-Nitroacetophenone <-> NADP+ + 1-(4-Nitrophenyl)ethanol
- NAD+ + Epitestosterone <-> NADH + H+ + Androst-4-ene-3,17-dione
- NAD+ + 3alpha-Hydroxy-5alpha-pregnan-20-one <-> NADH + H+ + 5alpha-Pregnane-3,20-dione
- H+ + NADPH + p-Nitrobenzaldehyde <-> NADP+ + p-Nitrobenzyl alcohol

EC 1.1.1.209, 3(or 17)alpha-hydroxysteroid dehydrogenase (SABIO-RK enzyme)
Other names: 3(or 17)alpha-hydroxysteroid:NAD(P)+ oxidoreductase; 3(17)alpha-hydroxysteroid dehydrogenase
Class: Oxidoreductases > Acting on the CH-OH group of donors > With NAD(+) or NADP(+) as acceptor